YW3-56
Homo sapiens, Comparative Toxicogenomics Database, MeSH C000607342

YW3-56 results in increased expression of protein:
- BAD, BAK1, BAX, BCL2L11 (PMID 34363436)
- ATG12, BECN1 (PMID 34322788)

YW3-56 results in decreased expression of protein:
- BCL2, BCL2L1, MCL1 (PMID 34363436)
- PADI4 (PMID 34322788)

YW3-56 results in increased expression of protein modified form:
- CASP3 (PMID 34363436)

YW3-56 results in increased activity of protein:
- HSF1 (PMID 34170685)

YW3-56 results in increased lipidation of protein:
- MAP1LC3B (PMID 34322788)

YW3-56 results in decreased activity of protein:
- PADI4 (PMID 34363436)

Effects on cell and tissue processes:
- YW3-56 inhibits the reaction [PADI4 protein results in increased activation of protein kinase B activity], in Nasopharynx, Epithelial Cells, Cell Line, Tumor (PMID 34322788)
- YW3-56 results in increased negative regulation of cell population proliferation, in Nasopharynx, Epithelial Cells, Cell Line, Tumor (PMID 34322788)
- [YW3-56 results in increased positive regulation of cellular response to X-ray] which results in increased negative regulation of cell population proliferation, in Nasopharynx, Epithelial Cells, Cell Line, Tumor (PMID 34363436)
- YW3-56 results in increased negative regulation of mitotic cell cycle, in Nasopharynx, Epithelial Cells, Cell Line, Tumor (PMID 34363436)
- [YW3-56 results in increased positive regulation of cellular response to X-ray] which results in increased negative regulation of mitotic cell cycle, in Nasopharynx, Epithelial Cells, Cell Line, Tumor (PMID 34363436)
- [YW3-56 results in increased positive regulation of peptidyl-tyrosine phosphorylation] which results in increased phosphatidylinositol 3-kinase regulator activity, in Nasopharynx, Epithelial Cells, Cell Line, Tumor, Heterografts (PMID 34363436)
- YW3-56 results in increased positive regulation of apoptotic process, in Nasopharynx, Epithelial Cells, Cell Line, Tumor (PMID 34322788)
- [YW3-56 results in increased positive regulation of cellular response to X-ray] which results in increased positive regulation of apoptotic process, in Nasopharynx, Epithelial Cells, Cell Line, Tumor (PMID 34363436)
- YW3-56 results in increased positive regulation of cellular response to X-ray, in Nasopharynx, Epithelial Cells, Cell Line, Tumor (PMID 34363436)
- YW3-56 results in increased positive regulation of cellular response to X-ray, in Nasopharynx, Epithelial Cells, Cell Line, Tumor, Heterografts (PMID 34363436)
- [YW3-56 results in increased positive regulation of cellular response to X-ray] which results in decreased expression of BCL2L1 protein, in Nasopharynx, Epithelial Cells, Cell Line, Tumor (PMID 34363436)
- [YW3-56 results in increased positive regulation of cellular response to X-ray] which results in decreased expression of BCL2 protein, in Nasopharynx, Epithelial Cells, Cell Line, Tumor (PMID 34363436)
- [YW3-56 results in increased positive regulation of cellular response to X-ray] which results in decreased expression of MCL1 protein, in Nasopharynx, Epithelial Cells, Cell Line, Tumor (PMID 34363436)
- [YW3-56 results in increased positive regulation of cellular response to X-ray] which results in increased expression of BAD protein, in Nasopharynx, Epithelial Cells, Cell Line, Tumor (PMID 34363436)
- [YW3-56 results in increased positive regulation of cellular response to X-ray] which results in increased expression of BAK1 protein, in Nasopharynx, Epithelial Cells, Cell Line, Tumor (PMID 34363436)
- [YW3-56 results in increased positive regulation of cellular response to X-ray] which results in increased expression of BAX protein, in Nasopharynx, Epithelial Cells, Cell Line, Tumor (PMID 34363436)
- [YW3-56 results in increased positive regulation of cellular response to X-ray] which results in increased expression of BCL2L11 protein, in Nasopharynx, Epithelial Cells, Cell Line, Tumor (PMID 34363436)
- [YW3-56 results in increased positive regulation of cellular response to X-ray] which results in increased expression of H2AX protein modified form, in Nasopharynx, Epithelial Cells, Cell Line, Tumor (PMID 34363436)
- YW3-56 results in increased positive regulation of peptidyl-tyrosine phosphorylation, in Nasopharynx, Epithelial Cells, Cell Line, Tumor, Heterografts (PMID 34363436)
- YW3-56 inhibits the reaction [PADI4 protein results in increased positive regulation of phosphatidylinositol 3-kinase signaling], in Nasopharynx, Epithelial Cells, Cell Line, Tumor (PMID 34322788)
